Regulon: UriR regulon
Species: Enterococcus faecium DO
Database: RegPrecise 3
Biological process: Nucleoside utilization
Effector: Pyrimidine nucleoside
Regulator family: LacI
Regulator locus tag: EfaeDRAFT_0798
Regulog: UriR - Enterococcaceae
Regulator type: Transcription factor
Regulation mode: repressor
Size: 4 genes in 1 operons
Method: comparative genomics reconstruction; positions are relative to the first gene's start codon

Regulated operons:
Operon pdp-deoC-cdd-EF0177
  Sites: TTAGTAAACCAGTTTACTAA at -81 (score 6.9); TTACTAAAGTGGTTTACCTT at -68 (score 5.7)
  pdp (EfaeDRAFT_0797): Pyrimidine-nucleoside phosphorylase (EC 2.4.2.2)
  deoC (EfaeDRAFT_0796): Deoxyribose-phosphate aldolase (EC 4.1.2.4)
  cdd (EfaeDRAFT_0795): Cytidine deaminase (EC 3.5.4.5)
  EF0177 (EfaeDRAFT_0794): Predicted nucleoside ABC transporter, substrate-binding component
